Reaction: docosanedioate (MNXM11428) + 2 H(+) (MNXM1) + NADPH (MNXM738702) = NADP(+) (MNXM5) + 22-oxodocosanoate (MNXM6762) + H2O (WATER)
Mass and charge balanced.
Compounds:
- docosanedioate (MNXM11428; chebi:76299), C22H40O4, charge -2, SMILES O=C([O-])CCCCCCCCCCCCCCCCCCCCC(=O)[O-]
- H(+) (MNXM1; mnx:PROTON), H, charge 1, SMILES [H+]
- NADPH (MNXM738702; chebi:57783), C21H26N7O17P3, charge -4, SMILES NC(=O)C1=CN([C@@H]2O[C@H](COP(=O)([O-])OP(=O)([O-])OC[C@H]3O[C@@H](N4C=NC5=C4N=CN=C5N)[C@H](OP(=O)([O-])[O-])[C@@H]3O)[C@@H](O)[C@H]2O)C=CC1
- NADP(+) (MNXM5; chebi:58349), C21H25N7O17P3, charge -3, SMILES NC(=O)C1=CC=C[N+]([C@@H]2O[C@H](COP(=O)([O-])OP(=O)([O-])OC[C@H]3O[C@@H](N4C=NC5=C4N=CN=C5N)[C@H](OP(=O)([O-])[O-])[C@@H]3O)[C@@H](O)[C@H]2O)=C1
- 22-oxodocosanoate (MNXM6762; chebi:76298), C22H41O3, charge -1, SMILES O=CCCCCCCCCCCCCCCCCCCCCC(=O)[O-]
- H2O (WATER; mnx:WATER), H2O, charge 0, SMILES [H]O[H]

The same reaction in each source database:
- ModelSEED: H2O + NADP + 22-Oxo-docosanoate = NADPH + 2 H+ + Docosanedioate

Names: RXN-12157.c
EC numbers: 1.2.1.-
Source identifiers: ModelSEED rxn22477
MetaNetX MNXR176289
